DDN (Homo sapiens): relations recorded in Comparative Toxicogenomics Database
Gene-to-gene relations here were derived automatically, often by joining two papers through a shared chemical. They need not mean that one gene acts on the other.

DDN has its expression controlled by INS [PMID 28628672].
DDN has its state changed by CXCL8 [PMID 25435355, 28238931]; HSPA1A [PMID 25435355, 31730894].
DDN is affected by 3-isobutyl-1-methyl-7H-xanthine [PMID 28628672]; 4,4'-sulfonyldiphenol [PMID 28628672]; CGP 52608 [PMID 28238834]; Resveratrol [PMID 23557933]; aristolochic acid A [PMID 33212167]; benzo[a]pyrene [PMID 25435355, 27901495]; bisphenol A [PMID 30816183, 32156529, 33670352, 34947998]; cisplatin [PMID 27594783]; dexamethasone [PMID 28628672]; ethyl methanesulfonate [PMID 23649840]; fulvestrant [PMID 31601247]; indometacin [PMID 28628672]; methyl methanesulfonate [PMID 23649840]; paracetamol [PMID 22230336]; sodium arsenite [PMID 34032870]; sulforaphane [PMID 31838189]; sunitinib [PMID 31533062]; trichostatin A [PMID 28542535]; triclosan [PMID 30510588]; valproic acid [PMID 25979313].
DDN is in a complex with RORA.